Pathway figure: Apical endoplasmic reticulum and mucin secretory  granules
Paper: Synaptotagmin 2 Couples Mucin Granule Exocytosis to Ca2+  Signaling from Endoplasmic  Reticulum. Michael J. Tuvim, et al. J Biol Chem. 2009 Apr 10;284(15):9781-9787. PMC2665099, FIGURE 6

Caption: Juxtaposition of apical endoplasmic reticulum and mucin secretory granules. A, electron micrograph of the apical membrane region of a goblet cell, showing the juxtaposition of a mucin secretory granule (SG) and rough endoplasmic reticulum (rER). This human lung specimen was fixed ∼24 h after harvest for transplantation, and hence fixation is not optimal and internal membrane structures are not well preserved. Nonetheless, the arrays of ribosomes reveal the rough ER and show the intimate relationships between the plasma membrane, granule, rough ER, and mitochondria (M). B, pathway for activation of regulated secretion in airway goblet cells. Extracellular ligands in the airway surface liquid layer (bottom) bind to heptahelical receptors in the apical membrane that activate Gq and phospholipase (PLC) β1, generating the second messengers diacylglycerol (DAG) and inositol trisphosphate (IP3). Diacylglycerol activates the exocytic priming protein Munc13-2 (dotted blue arrow, left fork) and the exocytic regulator protein kinase Cε (data not shown). IP3 induces the release of Ca2+ from endoplasmic reticulum (ER) in the vicinity of mucin-containing secretory granules, activating Syt2 on the surface of secretory granules (dotted blue arrow, right fork) and coactivating Munc13 proteins (data not shown).
